Reaction: H2O + Benzyloxycarbonyl-Ala-Gly-Gly-Leu-Ala <-> Leu-Ala + Benzyloxycarbonyl-Ala-Gly-Gly (SABIO-RK)
MetaNetX Reaction: MNXR132397

Bacillus thermoproteolyticus: thermolysin (EC 3.4.24.27), npr (P00800). Source: Thermolysin: kinetic study with oligopeptides (PMID 4993757).
  - Benzyloxycarbonyl-Ala-Gly-Gly-Leu-Ala + H2O => Benzyloxycarbonyl-Ala-Gly-Gly + Leu-Ala; rate law Michaelis-Menten; pH 7, 40 °C; Km(Benzyloxycarbonyl-Ala-Gly-Gly-Leu-Ala) 0.0075 M, concentration(Benzyloxycarbonyl-Ala-Gly-Gly-Leu-Ala) 0 to 0.025 M, kcat 50 s^-1, kcat/Km(Benzyloxycarbonyl-Ala-Gly-Gly-Leu-Ala) 6600 M^-1 s^-1, concentration(unknown compound) 0.0004 mg/ml